Reaction: NADH (MNXM10) + galactarate (MNXM1107694) + 2 H(+) (MNXM1) = aldehydo-D-galacturonate (MNXM736226) + NAD(+) (MNXM8) + H2O (WATER)
Mass and charge balanced.
Compounds:
- NADH (MNXM10; chebi:57945), C21H27N7O14P2, charge -2, SMILES NC(=O)C1=CN([C@@H]2O[C@H](COP(=O)([O-])OP(=O)([O-])OC[C@H]3O[C@@H](N4C=NC5=C4N=CN=C5N)[C@H](O)[C@@H]3O)[C@@H](O)[C@H]2O)C=CC1
- galactarate (MNXM1107694; chebi:16537), C6H8O8, charge -2, SMILES O=C([O-])[C@@H](O)[C@H](O)[C@H](O)[C@@H](O)C(=O)[O-]
- H(+) (MNXM1; mnx:PROTON), H, charge 1, SMILES [H+]
- aldehydo-D-galacturonate (MNXM736226; chebi:12952), C6H9O7, charge -1, SMILES O=C[C@H](O)[C@@H](O)[C@@H](O)[C@H](O)C(=O)[O-]
- NAD(+) (MNXM8; chebi:57540), C21H26N7O14P2, charge -1, SMILES NC(=O)C1=CC=C[N+]([C@@H]2O[C@H](COP(=O)([O-])OP(=O)([O-])OC[C@H]3O[C@@H](N4C=NC5=C4N=CN=C5N)[C@H](O)[C@@H]3O)[C@@H](O)[C@H]2O)=C1
- H2O (WATER; mnx:WATER), H2O, charge 0, SMILES [H]O[H]

The same reaction in each source database:
- BiGG: D-Galactarate + 2 H+ + Nicotinamide adenine dinucleotide - reduced = D-Galacturonate + H2O H2O + Nicotinamide adenine dinucleotide

Names: Galacturonate dehydrogenase

Source identifiers: BiGG GALURDH
MetaNetX MNXR157516
